MNXR135936: phosphatidylglycerol phosphate phosphatase (periplasm, n-C18:1)

Reaction: Phosphatidylglycerol dioctadec-11-enoyl + phosphate = Phosphatidylglycerophosphate (dioctadec-11-enoyl, n-C18:1) + H2O
Not balanced or not checked.
EC numbers: 3.1.3.27 (phosphatidylglycerophosphatase)

The same reaction in each source database:
- ModelSEED rxn09107 (phosphatidylglycerol phosphate phosphatase (periplasm, n-C18:1); PGPP181pp; phosphatidylglycerol phosphate phosphatase (n-C18:1)): H2O + Phosphatidylglycerophosphate dioctadec-11-enoyl = Phosphate + H+ + Phosphatidylglycerol dioctadec-11-enoyl
- ModelSEED rxn39057 (phosphatidylglycerol phosphate phosphatase (n-C18:1); PGPP181): H2O + Phosphatidylglycerophosphate dioctadec-11-enoyl = Phosphate + H+ + Phosphatidylglycerol dioctadec-11-enoyl
